MNXR135476: alpha-galactosidase

Reaction: D-galactose (MNXM1108176) + D-mannose (MNXM1364107) = H2O (WATER)
Not balanced or not checked.
Compounds:
- D-galactose (MNXM1108176; chebi:4139), C6H12O6, charge 0, SMILES OC[C@H]1OC(O)[C@H](O)[C@@H](O)[C@H]1O
- D-mannose (MNXM1364107; chebi:4208), C6H12O6, charge 0, SMILES OC[C@H]1OC(O)[C@@H](O)[C@@H](O)[C@@H]1O
- H2O (WATER; mnx:WATER), H2O, charge 0, SMILES [H]O[H]
EC numbers: 3.2.1.22 (alpha-galactosidase)

The same reaction in each source database:
- ModelSEED rxn07062: H2O = Galactose + D-Mannose
